JAG2: pathway-derived functional interactions
Reactome functional interaction network. Organism: Homo sapiens.

JAG2 is acted on by [catalysis] ADAM10, MIB1.
JAG2 is functionally linked, without direction, to [activation, inhibition] NOTCH2NLB.
JAG2 is functionally linked, without direction, to [same complex, shared input] NOTCH1, NOTCH2, NOTCH3, RPS27A, UBA52, UBB, UBC.